lupinate biosynthesis

Organisms with evidence: Malus domestica, Lupinus luteus
Source: PlantCyc 17.0

Identifier: PWY-5967
Pathway class: Cytokinin Biosynthesis

Summary:
Malus domestica (apple) seeds and Lupinus luteus (lupins) form an amino acid conjugate called lupinate from trans-zeatin. lupinate is metabolically stable and has weak cytokinin activity similar to cytokinin glucosides. It is a normal component of lupin pod walls. It is postulated that these glucosides have a stabilizing effect on the plant hormone metabolism.

Reaction steps:
1. trans-zeatin + O-acetyl-L-serine => H+ + acetate + lupinate (EC 2.5.1.50; BETA-9-CYTOKININ-ALANINE-SYNTHASE-RXN)
   enzyme: lupinic acid synthase [Lupinus luteus], gene not recorded. Note: An enzyme was partially purified from cell free extracts of developing Lupinus luteus seeds. The enzyme was shown to form L-alanine derivatives from the cytokinin trans-zeatin. The preferred substrate was 0-acetyl-L-serine, enzyme interaction was of the pin-pong bi-bi mechanism.
